KRT73: pathway-derived functional interactions
Reactome functional interaction network. Organism: Homo sapiens.

- KRT73 is functionally linked, without direction, to [same complex, shared input] KRT10, KRT12, KRT13, KRT14, KRT15, KRT16, KRT17, KRT18, KRT19, KRT20, KRT23, KRT24, KRT25, KRT26, KRT27, KRT28, KRT31, KRT32, KRT33A, KRT33B, KRT34, KRT35, KRT36, KRT37, KRT38, KRT39, KRT40, KRT9.